DYNLRB1
Organism: Homo sapiens

Complexes listed under this subunit:
- DYNC1I2 x2, DYNLRB1 x2 [PDB; PDB:6f1z]
- DYNLRB1 x2 [PDB; PDB:1z09, PDB:2hz5, PDB:2e8j, PDB:2b95]
- DYNC2H1, DYNC2LI1, DYNC2I1, DYNC2I2, DYNLRB1 x2 [PDB; PDB:8rgh]
- HT_DM_Cluster188: DYNC1I1, DYNC1I2, DYNLRB2, DYNLRB1 [Compleat; PMID 22036573]